SEPT9: innate immunity interactions
Curated in InnateDB. Organism: Homo sapiens.

APP physically associates with SEPT9 (physical association). protein array, PMID 21832049